Organism: Homo sapiens

Regulation collected from pathway and interaction resources:
- FYN (Tyrosine-protein kinase Fyn) acts on [this gene product] [DOMINO, HPRD, PhosphoPoint, SPIKE; PMID 17474147, 9118959]
- RHOA (Transforming protein RhoA) activates [this gene product] [HINT, HPRD, Wang; PMID 9407060, 9535855]
- SRC (Proto-oncogene tyrosine-protein kinase Src) inhibits [this gene product] [HPRD, PhosphoPoint, SIGNOR; PMID 9118959, 11672527]
- PRKCD (Protein kinase C delta type) inhibits [this gene product] [SIGNOR; PMID 19632305]
- PTK6 (Protein-tyrosine kinase 6) activates [this gene product] [SIGNOR; PMID 18829532]
- RTN4 (Reticulon-4) acts on [this gene product] [CellTalkDB, EMBRACE, Fantom5, HPRD, Ramilowski2015, connectomeDB2020, iTALK; PMID 14592966]
- RTN4R (Reticulon-4 receptor) acts on [this gene product] [Cellinker; PMID 14592966]
- Signalling regulators without a cited paper, each acts on [this gene product]: ATM [SPIKE]
- FOXP3 (Forkhead box protein P3) regulates transcription of [this gene product] [HTRIdb; PMID 20554955]
- Binding partners, no direction known: ABL1 [DOMINO, SPIKE; PMID 17474147]; CRK [DOMINO, SPIKE; PMID 17474147]; NCK1 [DOMINO, SPIKE; PMID 17474147]; NFASC [HPRD, Wang; PMID 11839274]; NLGN1 [CA1, Cui2007, Wang; PMID 7736595, 9325340]; PATJ [Cui2007, Wang]

Intercellular roles and location: adhesion, cell adhesion, cell surface, cell surface ligand, extracellular, intracellular, plasma membrane, plasma membrane transmembrane, receptor, transmembrane, transmembrane predicted

Target: CNTNAP1
Identifier: P78357
Protein name: Contactin-associated protein 1